Phosphatidylethanolamine biosynthesis in Cronobacter sakazakii (strain ATCC BAA-894) (Enterobacter sakazakii)

Class: Phospholipid metabolism

Sub-pathway: phosphatidylethanolamine from CDP-diacylglycerol
Step 2 of 2: Phosphatidylserine decarboxylase proenzyme, gene psd (ESA_00168), UniProt A7MMA5, EC 4.1.1.65
  a 1,2-diacyl-sn-glycero-3-phospho-L-serine + H(+) = a 1,2-diacyl-sn-glycero-3-phosphoethanolamine + CO2 [RHEA:20828]
  Cofactors: pyruvate
  Location: Cell membrane; Peripheral membrane protein
  Function: Catalyzes the formation of phosphatidylethanolamine (PtdEtn) from phosphatidylserine (PtdSer).
  Evidence for the pathway: by sequence model
